Beta-2-syntrophin (gene SNTB2, UniProt Q13425, HMDBP08002, locus 16q22.1); also called 59 kDa dystrophin-associated protein A1 basic component 2, SNT3, SNTL, Syntrophin-3, Syntrophin-like

Organism: Homo sapiens
Location: Cytoplasm; Peripheral membrane protein; Cytoplasmic vesicle; Membrane; cytoskeleton; secretory vesicle membrane; Cell junction
General function: Involved in protein binding
Specific function: Adapter protein that binds to and probably organizes the subcellular localization of a variety of membrane proteins. May link various receptors to the actin cytoskeleton and the dystrophin glycoprotein complex. May play a role in the regulation of secretory granules via its interaction with PTPRN
Domains: PDZ (PF00595)

Pathways:
Acebutolol Action Pathway (SMP00296); Alprenolol Action Pathway (SMP00297); Amiodarone Action Pathway (SMP00665); Amlodipine Action Pathway (SMP00376); Arbutamine Action Pathway (SMP00664); Atenolol Action Pathway (SMP00298); Betaxolol Action Pathway (SMP00299); Bevantolol Action Pathway (SMP00668); Bisoprolol Action Pathway (SMP00300); Bopindolol Action Pathway (SMP00657); Bupranolol Action Pathway (SMP00670); Carteolol Action Pathway (SMP00658); Carvedilol Action Pathway (SMP00367); Diltiazem Action Pathway (SMP00359); Disopyramide Action Pathway (SMP00325); Dobutamine Action Pathway (SMP00662); Epinephrine Action Pathway (SMP00661); Esmolol Action Pathway (SMP00301); Felodipine Action Pathway (SMP00377); Flecainide Action Pathway (SMP00331); Fosphenytoin (Antiarrhythmic) Action Pathway (SMP00326); Fosphenytoin (Antiarrhythmic) Metabolism Pathway (SMP00618); Ibutilide Action Pathway (SMP00332); Isoprenaline Action Pathway (SMP00663); Isradipine Action Pathway (SMP00378); Labetalol Action Pathway (SMP00368); Levobunolol Action Pathway (SMP00666); Lidocaine (Antiarrhythmic) Action Pathway (SMP00328); Metipranolol Action Pathway (SMP00667); Metoprolol Action Pathway (SMP00302); Mexiletine Action Pathway (SMP00329); Muscle/Heart Contraction (SMP00588); Nadolol Action Pathway (SMP00303); Nebivolol Action Pathway (SMP00366); Nifedipine Action Pathway (SMP00379); Nimodipine Action Pathway (SMP00380); Nisoldipine Action Pathway (SMP00381); Nitrendipine Action Pathway (SMP00382); Oxprenolol Action Pathway (SMP00304); Penbutolol Action Pathway (SMP00305); Phenytoin (Antiarrhythmic) Action Pathway (SMP00327); Pindolol Action Pathway (SMP00306); Practolol Action Pathway (SMP00669); Procainamide (Antiarrhythmic) Action Pathway (SMP00324); Propranolol Action Pathway (SMP00307); Quinidine Action Pathway (SMP00323); Sotalol Action Pathway (SMP00660); Timolol Action Pathway (SMP00659); Tocainide Action Pathway (SMP00330); Verapamil Action Pathway (SMP00375)

Associated metabolites:
Calcium; Sodium

Gene Ontology:
Function: binding; protein binding

References:
PMID 15489334, PMID 18669648, PMID 19690332, PMID 18691976, PMID 17081983, PMID 17924679, PMID 19413330, PMID 16964243, PMID 18220336, PMID 14759258, PMID 10725395, PMID 8576247, PMID 11043403, PMID 11483505